RAD18: pathway-derived functional interactions
Reactome functional interaction network. Organism: Homo sapiens.

RAD18 acts on and is acted on by [catalysis, same complex, shared input] RPS27A, UBA52, UBB, UBC, UBE2N, UBE2V2.
RAD18 is functionally linked, without direction, to [same complex, shared input] HLTF, PCNA, POLD1, POLD2, POLD3, POLD4, RFC1, RFC2, RFC3, RFC4, RFC5, RPA1, RPA2, RPA3, SHPRH.
RAD18 is functionally linked, without direction, to [same complex] UBE2B.